Organism: Thermodesulfovibrio yellowstonii (strain ATCC 51303 / DSM 11347 / YP87)

Member: Formate--tetrahydrofolate ligase, gene fhs (THEYE_A0513), UniProt B5YJE1, EC 6.3.4.3
  (6S)-5,6,7,8-tetrahydrofolate + formate + ATP = (6R)-10-formyltetrahydrofolate + ADP + phosphate [RHEA:20221]
  Evidence for the pathway: by sequence model
Member: Bifunctional protein FolD, gene folD (THEYE_A0674), UniProt B5YJV1, EC 1.5.1.5, 3.5.4.9
  (6R)-5,10-methylene-5,6,7,8-tetrahydrofolate + NADP(+) = (6R)-5,10-methenyltetrahydrofolate + NADPH [RHEA:22812]
  (6R)-5,10-methenyltetrahydrofolate + H2O = (6R)-10-formyltetrahydrofolate + H(+) [RHEA:23700]
  Evidence for the pathway: by sequence model
Member: Serine hydroxymethyltransferase, gene glyA (THEYE_A1387), UniProt B5YFZ0, EC 2.1.2.1
  (6R)-5,10-methylene-5,6,7,8-tetrahydrofolate + glycine + H2O = (6S)-5,6,7,8-tetrahydrofolate + L-serine [RHEA:15481]
  Cofactors: pyridoxal 5'-phosphate
  Location: Cytoplasm
  Function: Catalyzes the reversible interconversion of serine and glycine with tetrahydrofolate (THF) serving as the one-carbon carrier. This reaction serves as the major source of one-carbon groups required for the biosynthesis of purines, thymidylate, methionine, and other important biomolecules. Also exhibits THF-independent aldolase activity toward beta-hydroxyamino acids, producing glycine and aldehydes, via a retro-aldol mechanism.
  Evidence for the pathway: by sequence model

Pathway: tetrahydrofolate interconversion (one-carbon metabolism) in Thermodesulfovibrio yellowstonii (strain ATCC 51303 / DSM 11347 / YP87).
